Equation: L-isoleucine-(+)-7-isojasmonate + H2O = (+)-7-isojasmonate + L-isoleucine
Participants:
- L-isoleucine-(+)-7-isojasmonate [N-[(+)-7-isojasmonyl]-L-isoleucinate]: CHEBI:136180; formula C18H28NO4, charge -1; SMILES CC/C=C\C[C@@H]1C(=O)CC[C@@H]1CC(=O)N[C@H](C(=O)[O-])[C@@H](C)CC
- H2O [water]: CHEBI:15377; formula H2O, charge 0; SMILES O
- (+)-7-isojasmonate: CHEBI:136179; formula C12H17O3, charge -1; SMILES CC/C=C\C[C@@H]1C(=O)CC[C@@H]1CC(=O)[O-]
- L-isoleucine [L-isoleucine zwitterion]: CHEBI:58045; formula C6H13NO2, charge 0; SMILES CC[C@H](C)[C@H]([NH3+])C(=O)[O-]
Reaction SMILES (left to right): CC/C=C\C[C@@H]1C(=O)CC[C@@H]1CC(=O)N[C@H](C(=O)[O-])[C@@H](C)CC.[H]O[H]>>CC/C=C\C[C@@H]1C(=O)CC[C@@H]1CC(=O)[O-].CC[C@H](C)[C@H]([NH3+])C(=O)[O-]
Status: approved, chemically balanced.
Specific form of: a jasmonyl-L-amino acid + H2O = a jasmonate + an L-alpha-amino acid (RHEA:52028)

Literature: PMID:24052260

Enzyme classification: EC 3.5.1.127, jasmonoyl-L-amino acid hydrolase
Cross-references: MetaCyc RXN-18484
Rhea entry RHEA:52032.
